Kinetic measurements of one enzymatic reaction
Syntrophus aciditrophicus: cyclohexane-1-carbonyl-CoA dehydrogenase (electron-transfer flavoprotein) (EC 1.3.8.11), SYNAS_02210 (Q2LQP0). Source: Cyclohexanecarboxyl-coenzyme A (CoA) and cyclohex-1-ene-1-carboxyl-CoA dehydrogenases, two enzymes involved in the fermentation of benzoate and crotonate in Syntrophus aciditrophicus (PMID 23667239).
  forward direction; cofactor FAD; recombinant; pH 7, 30 °C; concentration(Cyclohexane-1-carboxyl-CoA) 1.5e-05 to 0.0004 M, concentration(unknown compound) 0.002 to 0.02 mg/ml, concentration(Ferricenium hexafluorophosphate) 0.0002 M, Km(Cyclohexane-1-carboxyl-CoA) 2.2e-05 ± 5e-06 M
  forward direction; cofactor FAD; rate law Competitive product inhibition; recombinant; pH 7, 30 °C; concentration(Cyclohex-1-ene-1-carboxyl-CoA) 5e-06 to 0.0001 M, Ki(Cyclohex-1-ene-1-carboxyl-CoA) 4.9e-05 ± 1e-05 M, concentration(unknown compound) 0.002 to 0.02 mg/ml, concentration(Ferricenium hexafluorophosphate) 0.0002 M, concentration(Cyclohexane-1-carboxyl-CoA) 5e-05 to 0.0001 M

Reaction: Cyclohexane-1-carboxyl-CoA + Ferricenium hexafluorophosphate <-> Cyclohex-1-ene-1-carboxyl-CoA + Ferrocene + Hexafluorophosphate (SABIO-RK)